Organism: Rhizobium leguminosarum bv. trifolii (strain WSM2304)

Sub-pathway: UMP from uracil
Step 1 of 1: Uracil phosphoribosyltransferase, gene upp (Rleg2_4179), UniProt B5ZXI2, EC 2.4.2.9
  UMP + diphosphate = 5-phospho-alpha-D-ribose 1-diphosphate + uracil [RHEA:13017]
  Cofactors: Mg(2+)
  Regulation: Allosterically activated by GTP.
  Function: Catalyzes the conversion of uracil and 5-phospho-alpha-D-ribose 1-diphosphate (PRPP) to UMP and diphosphate.
  Evidence for the pathway: by sequence model

Pathway: UMP biosynthesis via salvage pathway (pyrimidine metabolism) in Rhizobium leguminosarum bv. trifolii (strain WSM2304).
